One subsystem of OptFlux repository model iCyp752, a genome-scale metabolic model of an organism that the file does not name: 17 reactions and 16 genes.
The model file names no subsystems; reactions are grouped by the subsystem or pathway that their identifiers have in BiGG, VMH, KEGG or MetaCyc, so a group may be only a fragment of its pathway.

- H2O + Phosphoenolpyruvate + D-Erythrose4-phosphate -> H+ + Phosphate + DAHP in the cytosol. Phosphoenolpyruvate:D-erythrose-4-phosphate (EC 2.5.1.54), encoded by PCC8801_2282.
- DAHP -> H+ + Phosphate + 5-Dehydroquinate in the cytosol. 2-Dehydro-3-deoxy-D-arabino-heptonate 7-phosphate phosphate-lyase (EC 4.2.3.4), encoded by PCC8801_4183.
- 5-Dehydroquinate <-> H2O + 3-Dehydroshikimate in the cytosol. 3-Dehydroquinate hydro-lyase (EC 4.2.1.10), encoded by PCC8801_0715.
- NADP + Shikimate <-> H+ + NADPH + 3-Dehydroshikimate in the cytosol. Shikimate:NADP+ 5-oxidoreductase (EC 1.1.1.25), encoded by PCC8801_4417.
- ATP + Shikimate -> H+ + ADP + 3-phosphoshikimate in the cytosol. ATP:shikimate 3-phosphotransferase (EC 2.7.1.71), encoded by PCC8801_0952.
- Phosphoenolpyruvate + 3-phosphoshikimate <-> Phosphate + 5-O--1-Carboxyvinyl-3-phosphoshikimate in the cytosol. Phosphoenolpyruvate:3-phosphoshikimate (EC 2.5.1.19), encoded by PCC8801_1037.
- 5-O--1-Carboxyvinyl-3-phosphoshikimate -> H+ + Phosphate + Chorismate in the cytosol. 5-O-(1-Carboxyvinyl)-3-phosphoshikimate phosphate-lyase (EC 4.2.3.5), encoded by PCC8801_1637.
- NH3 + Chorismate -> H2O + Pyruvate + H+ + Anthranilate in the cytosol. Chorismate pyruvate-lyase (amino-accepting) (EC 4.1.3.27), encoded by PCC8801_3063 and PCC8801_0377.
- PRPP + Anthranilate -> PPi + N-5-phosphoribosyl-anthranilate in the cytosol. N-(5-Phospho-D-ribosyl)anthranilate:pyrophosphate (EC 2.4.2.18), encoded by PCC8801_3063.
- N-5-phosphoribosyl-anthranilate <-> 1-(2-carboxyphenylamino)-1-deoxyribulose 5-phosphate in the cytosol. N-(5-Phospho-beta-D-ribosyl)anthranilate ketol-isomerase (EC 5.3.1.24), encoded by PCC8801_0457.
- H+ + 1-(2-carboxyphenylamino)-1-deoxyribulose 5-phosphate -> H2O + CO2 + Indoleglycerol phosphate in the cytosol. 1-(2-Carboxyphenylamino)-1-deoxy-D-ribulose-5-phosphate (EC 4.1.1.48), encoded by PCC8801_3489.
- Indoleglycerol phosphate <-> Glyceraldehyde3-phosphate + indol in the cytosol. (1S,2R)-1-C-(indol-3-yl)glycerol 3-phosphate (EC 4.2.1.20), encoded by PCC8801_1490 and PCC8801_1749.
- L-Serine + indol -> H2O + L-Tryptophan in the cytosol. L-Serine hydro-lyase (adding indoleglycerol-phosphate) (EC 4.2.1.20), encoded by PCC8801_1490 and PCC8801_1749.
- L-Glutamine + Chorismate -> L-Glutamate + Pyruvate + H+ + Anthranilate in the cytosol. Chorismate pyruvate-lyase (amino-accepting) (EC 4.1.3.27), encoded by PCC8801_3063 and PCC8801_0377.
- Chorismate -> Prephenate in the cytosol. Chorismate pyruvatemutase (EC 5.4.99.5), encoded by PCC8801_0393.
- H+ + Prephenate -> H2O + CO2 + Phenylpyruvate in the cytosol. Prephenate hydro-lyase (decarboxylating) (EC 4.2.1.51), encoded by PCC8801_1067.
- NAD + Prephenate -> NADH + CO2 + p-hydroxyphenylpyruvate in the cytosol. Prephenate:NAD+ oxidoreductase(decarboxylating) (EC 1.3.1.12), encoded by PCC8801_0596.

Genes: PCC8801_1490, PCC8801_1749, PCC8801_3063, PCC8801_0377, PCC8801_1067, PCC8801_1637, PCC8801_0393, PCC8801_0596, PCC8801_2282, PCC8801_0952, PCC8801_4417, PCC8801_4183, PCC8801_0715, PCC8801_1037, PCC8801_3489, PCC8801_0457

Subsystem: Phenylalanine, tyrosine and tryptophan biosynthesis